Lipoprotein biosynthesis (signal peptide cleavage) in Shewanella baltica (strain OS223)

Class: Protein modification

Member: Lipoprotein signal peptidase, gene lspA (Sbal223_3234), UniProt B8EFC6, EC 3.4.23.36
  Release of signal peptides from bacterial membrane prolipoproteins. Hydrolyzes -Xaa-Yaa-Zaa-|-(S,diacylglyceryl)Cys-, in which Xaa is hydrophobic (preferably Leu), and Yaa (Ala or Ser) and Zaa (Gly or Ala) have small, neutral side chains.
  Location: Cell inner membrane; Multi-pass membrane protein
  Function: This protein specifically catalyzes the removal of signal peptides from prolipoproteins.
  Evidence for the pathway: by sequence model
